# The Telurite-resistance/Dicarboxylate Transporter (TDT) Family (TC 2.A.16)

Transporter Classification Database family. Class 2: Electrochemical Potential-driven Transporters; subclass 2.A: Porters (uniporters, symporters, antiporters). 20 transport systems.

2.A.16.1.1  Tellurite resistance protein, TehA. Encoded in an operon with the gene for a tellurite S-adenosylmethionine-dependent methyl transferase. Together they confer tellurite resistance (Moraes and Reithmeier 2012). High level cell-free expression and specific labeling of TehA from E. coli has been achieved (Klammt et al. 2004).
Example: TehA of E. coli [Bacteria]
Substrates: tellurite
Protein: tehA (P25396) - Tellurite resistance protein TehA - Escherichia coli (strain K12) - 10 TMS - Cell inner membrane / Multi-pass membrane protein
PMIDs: 2060788, 9097039, 9278503, 16738553, 8169225, 15919996
Pfam: PF03595

2.A.16.1.2  Tellurite resistance protein TehA homologue of 328 aas and 10 TMSs. An anion channel involved in tellurite resistance. A quasi-symmetrical homotrimer in which each subunit has 10 TMSs and forms a channel. The crystal structure is known at 1.2 A resolution (Chen et al. 2010). The helices are arranged from helical hairpin pairs to form a central 5-helix transmembrane pore that is gated by a conserved phenylalanine residue. Gating is controlled by kinase activation. Selectivity for various anions may be a function of the energetic cost of ion dehydration (Chen et al. 2010). High level cell-free expression and specific labeling of TehA from E. coli has been achieved (Klammt et al. 2004).
Example: Tellurite resistance protein TehA homologue of Haemophilus influenzae [Bacteria]
Substrates: anion, tellurite
Protein: tehA (P44741) - Tellurite resistance protein TehA homolog - Haemophilus influenzae (strain ATCC 51907 / DSM 11121 / KW20 / Rd) - 10 TMS - Cell inner membrane / Multi-pass membrane protein
Structures: 3M71, 3M72, 3M73, 3M74, 3M75, 3M76, 3M77, 3M78, 3M7B, 3M7C, 3M7E, 3M7L, 4YCR
PMIDs: 7542800, 20981093
Pfam: PF03595

2.A.16.2.1  Mae1 malate:proton symport protein. May also transport other dicarboxylates such as oxaloacetate, malonate, succinate and fumarate (Camarasa et al. 2001). May also transport thio-malate (Osawa and Matsumoto 2006).
Example: Mae1 of Schizosaccharomyces pombe [Yeast]
Substrates: malate(2-)
Protein: mae1 (P50537) - Malic acid transport protein - Schizosaccharomyces pombe (strain 972 / ATCC 24843) (Fission yeast) - 10 TMS - Membrane / Multi-pass membrane protein
PMIDs: 8750236, 11859360, 18257517
Pfam: PF03595

2.A.16.2.2  The ATP-dependent subtelomeric helicase, RecQ (2100 aas with a 5 TMS N-terminal domain (residues 43-210). 94% identical to 2.A.16.2.1 (malate transporter) of the same species. YeastRecQ of Schizosaccharomyces pombe (Q5EAK4)
Substrates: malate(2-)
Protein: tlh1 (Q5EAK4) - ATP-dependent DNA helicase tlh1 - Schizosaccharomyces pombe (strain 972 / ATCC 24843) (Fission yeast) - 5 TMS - Cell membrane / Multi-pass membrane protein
PMIDs: 15591066, 11859360
Pfam: PF03595, PF00270, PF00271

2.A.16.2.3  C4-dicarboxylate transporter/malic acid transport protein, Mae1 of 395 aas and 10 TMSs. It has been overexpressed for the production of L-malate (Liu et al. 2017).
Example: Mae1 of Emericella nidulans (Aspergillus nidulans)
Substrates: malate(2-)
Protein: I7ZSL4 - C4-dicarboxylate transporter/malic acid transport protein, putative - Aspergillus oryzae (strain 3.042) (Yellow koji mold) - 10 TMS

2.A.16.3.1  The sulfite efflux (sulfite sensitivity) protein, SSU1. Expression is controlled by the FZF1-4 transcriptional activator; only free sulfite (not complexed sulfite) is exported (Park and Bakalinsky, 2000). Can also export nitrite and nitrate (Cabrera et al. 2014). SSU1 has a putative 10 TMS topology in a (S-L)5 arrangement where S= a small putative TMS and L= a large TMS.
Example: SSU1 of Saccharomyces cerevisiae (P41930) [Yeast]
Substrates: sulfurous acid
Protein: SSU1 (P41930) - Sulfite efflux pump SSU1 - Saccharomyces cerevisiae (strain ATCC 204508 / S288c) (Baker's yeast) - 9 TMS - Cell membrane / Multi-pass membrane protein
PMIDs: 9294463, 16879422, 9169875, 17322287, 12368245, 8082198, 10870099, 16847258, 17563356, 18407956
Pfam: PF03595

2.A.16.3.2  Sulfite, nitrate exporter of 384 aas, Ssu1 (Cabrera et al. 2014).
Example: Ssu1 of Pichia angusta (Yeast) (Hansenula polymorpha) [Fungi]
Substrates: nitrite, sulfurous acid
Protein: T2I7A2 - Sulfite and nitrate extrusion permease - Pichia angusta (Yeast) - 10 TMS

2.A.16.3.3  Sulfite/nitrate exporter of 392 aas, Ssu2 (Cabrera et al. 2014).
Example: Ssu2 of Pichia angusta (Yeast) (Hansenula polymorpha) [Fungi]
Substrates: nitrate, sulfurous acid
Protein: T2I8Z9 - Sulfite and nitrate extrusion permease - Pichia angusta (Yeast) - 10 TMS

2.A.16.4.1  The unknown homologue, UnkH (same topology as 2.A.16.3.1)
Example: UnkH of Aspergillus niger (A2QYD7) [Fungi]
Protein: A2QYD7 - UnkH - Aspergillus niger - 9 TMS - Mitochondrion
PMIDs: 17259976
Pfam: PF03595

2.A.16.4.2  Sulfite efflux pump, Ssul (Sulfite sensitivity protein) (Lechenne et al., 2007). FungiSsul of Arthroderma benhamiea (A3R044)
Substrates: sulfurous acid
Protein: SSU1 (A3R044) - Sulfite efflux pump SSU1 - Trichophyton mentagrophytes (strain ATCC MYA-4681 / CBS 112371) (Arthroderma benhamiae) - 10 TMS - Cell membrane / Multi-pass membrane protein
PMIDs: 17322211
Pfam: PF03595

2.A.16.4.3  Sulfite efflux pump, Ssul (Lechenne et al., 2007).FungiSsul of Aspergillus fumigatus (Q2TJJ2)
Substrates: sulfurous acid
Protein: Q2TJJ2 - Sulfite transporter Ssu1 aka SSU1 - Aspergillus fumigatus (Sartorya fumigata) - 10 TMS - Cell membrane / Multi-pass membrane protein
PMIDs: 17322211
Pfam: PF03595

2.A.16.4.4  Uncharacterized transporter MJ0762ArchaeaMJ0762 of Methanocaldococcus jannaschii
Protein: MJ0762 (Q58172) - Uncharacterized transporter MJ0762 - Methanocaldococcus jannaschii (strain ATCC 43067 / DSM 2661 / JAL-1 / JCM 10045 / NBRC 100440) (Methanococcus jannaschii) - 10 TMS - Cell membrane / Multi-pass membrane protein
PMIDs: 8688087
Pfam: PF03595

2.A.16.4.5  TDT homolouge
Example: TDT homologue of Sulfolobus acidocaldarius [Archaea]
Substrates: anion
Protein: Q4J820 - C4-dicarboxylate transporter/malic acid transport protein - Sulfolobus acidocaldarius (strain ATCC 33909 / DSM 639 / JCM 8929 / NBRC 15157 / NCIMB 11770) - 10 TMS

2.A.16.4.6  TDT homologue
Example: TDT homologue of Streptomyces coelicolor [Actinobacteria]
Substrates: anion
Protein: Q9KY69 - Putative integral membrane protein - Streptomyces coelicolor (strain ATCC BAA-471 / A3(2) / M145) - 10 TMS

2.A.16.5.1  The plant guard cell S (Slow)-type anion channel, SLAC1 (based on activation kinetics of anion channel currents in response to voltage changes); functions in stomatal signalling, controls turgor pressure, and regulates the exchange of water and CO2 (Chen et al. 2010). Also called carbon dioxide insensitive (CDI3) and ozone sensitive (OZS1) (Kollist et al., 2011). Heterotrimeric G proteins regulate guard cell ion channels (Zhang, 2011). Evolutionary studies have been reported (Dreyer et al. 2012). The transmembrane region of guard cell SLAC1 channels detect CO2 signals via an abscisic acid (ABA)-independent pathway (Yamamoto et al. 2016). SLAC1 is activated by the protein kinase OST1 (OPEN STOMATA 1), the Ca2+-dependent protein kinases (CPKs), the GHR1 (GUARD CELL HYDROGEN PEROXIDE-RESISTANT 1) transmembrane receptor-like protein (TC# 1.A.87.2.8), or the PYL5 abscisic acid (ABA) receptor (Q9FLB1) (Wang et al. 2017). The structure of SLAC1 in an inactivated, closed state has been determined (Li et al. 2022). The cytosolic N-terminus and C-terminus are partially resolved and form a plug-like structure which packs against the TM domain. Breaking the interactions between the cytosolic plug and the TMD triggers channel activation. An inhibition-release model is proposed for SLAC1 activation by phosphorylation, that the cytosolic plug dissociates from the TMD upon phosphorylation, and induces conformational changes to open the pore. These findings facilitate an understanding of the regulation of SLAC1 activity and stomatal aperture in plants (Li et al. 2022).
Example: SLAC1 of Arabidopsis thaliana (Q9LD83) [Plants]
Substrates: anion
Protein: SLAC1 (Q9LD83) - Guard cell S-type anion channel SLAC1 - Arabidopsis thaliana (Mouse-ear cress) - 10 TMS - Membrane / Multi-pass membrane protein
PMIDs: 11130712
Pfam: PF03595

2.A.16.5.2  Slow anion channel homologue-3, SLAH3; nitrate is both a substrate and a gate opener (Geiger et al. 2011). Slow, weak voltage-dependent S-type anion efflux channel involved in maintenance of anion homeostasis (Negi et al. 2008). Binds to the highly selective inward-rectifying potassium channel KAT1 and inhibits its activity. Functions as an essential negative regulator of inward potassium channels in guard cells. Essential for the efficient stomatal closure and opening in guard cells (Zhang et al. 2016). The plasma membrane Glycine soja (soy bean) GsSLAH3 protein contains ten TMSs. GsSLAH3 expression is induced by NaHCO3 treatment, suggesting an involvement to alkaline stress, and ectopic expression of GsSLAH3 in yeast increased sensitivity to alkali treatment (Duan et al. 2017). Overexpression of GsSLAH3 in Arabidopsis thaliana enhanced alkaline tolerance during germination, seedling and adult stages. Transgenic lines improved plant tolerance to KHCO3 rather than high pH treatment. Overexpressing lines accumulated more NO3- than wild type (Duan et al. 2017).
Example: SLAH3 of Arabidopsis thaliana [Plants]
Substrates: anion
Protein: SLAH3 (Q9FLV9) - S-type anion channel SLAH3 - Arabidopsis thaliana (Mouse-ear cress) - 9 TMS - Cell membrane / Multi-pass membrane protein

2.A.16.5.3  SLAC1/SLAH nitrate transporter (slow anion channel-associated homologue) of 565 aas and 12 TMSs in a 6 + 6 TMS arrangement. This protein was identified and partially characterized in wheat (Kumar et al. 2022).
Example: SLAC1/SLAH of Triticum aestivum [Eukaryota, Viridiplantae]
Substrates: anion, nitric acid

2.A.16.6.1  TDT homologue, TehA of 302aas and 10 TMSs
Example: TehA of Streptococcus pyogenes (Q9A061) [Firmicutes]
Substrates: anion
Protein: Q9A061 - Putative exfoliative toxin - Streptococcus pyogenes serotype M1 - 10 TMS

2.A.16.6.2  TehA homologue of 314aas and 10 TMSs
Example: TehA of Clostridium butyricum (C4IKV8) [Firmicutes]
Substrates: tellurite
Protein: C4IKV8 - C4-dicarboxylate transporter/malic acid transport protein - Clostridium butyricum E4 str. BoNT E BL5262 - 10 TMS

2.A.16.6.3  Uncharacterized protein of 332 aas and 10 TMSs.
Example: UP of Lactobacillus dextrinicus
Protein: WP_057757662.1 - hypothetical protein - Lactobacillus dextrinicus - 10 TMS